Pipecuronium bromide (JAN/USAN/INN)
KEGG drug D00764
Also called: Arduan (TN)

## Properties
Formula: C35H62N4O4. 2Br
Exact mass: 760.3138
Mol weight: 762.70

## Efficacy
Neuromuscular blocking agent

## Pathways of the targets
Neuroactive ligand-receptor interaction (hsa04080)

## Class
Musculo-skeletal system agent
DG02029  Muscle relaxant
DG01696  Peripherally-acting muscle relaxant
DG03117  Nondepolarizing neuromuscular blocking agent
DG01742  Quaternary ammonium compound type muscle relaxant

## Classification
Anatomical Therapeutic Chemical (ATC) classification > M MUSCULO-SKELETAL SYSTEM > M03 MUSCLE RELAXANTS > M03A MUSCLE RELAXANTS, PERIPHERALLY ACTING AGENTS > M03AC Other quaternary ammonium compounds > M03AC06 Pipecuronium bromide
Drug groups > Musculo-skeletal system agent > DG02029  Muscle relaxant > DG01696  Peripherally-acting muscle relaxant > DG03117  Nondepolarizing neuromuscular blocking agent
Drug groups > Musculo-skeletal system agent > DG01742  Quaternary ammonium compound type muscle relaxant
Target-based classification of drugs > Ion channels > Ligand-gated ion channels > Acetylcholine (nicotinic) > CHRN (neuronal type)

## Comment
ATC code: M03AC06

## Cross-references
CAS: 52212-02-9
PubChem: 7847829
ChEBI: 8231
LigandBox: D00764
J-GLOBAL: J281.027A
